Mycoketides (cpd37136) in ModelSEED biochemistry

formula C30H61OR, charge 0; SMILES *CCCCC[C@H](C)CCC[C@H](C)CCC[C@H](C)CCC[C@H](C)CCC[C@H](C)CCCO

Synonyms: a mycoketide

MetaCyc Mycoketides

Formed in:
- H2O + CPD-18696 <=> CoA + Mycoketides (rxn43137)
Consumed in:
- ATP + Mycoketides <=> ADP + H+ + Mycoketide-Phosphates (rxn41068, EC 2.7.1.M2)